Organism: Saccharomyces cerevisiae S288C
Source: Gene Ontology annotations (SGD)

Targets (1):
- RPS20 (P38701), 40S ribosomal protein uS10 RPS20: target of ubiquitin conjugating enzyme activity, direct assay, during or as part of ribosome-associated ubiquitin-dependent protein catabolic process, PMID 28757607

Protein: UBC4
Regulator gene: S000000286, E2 ubiquitin-conjugating protein UBC4
